Kinetic measurements of one enzymatic reaction
Bacillus licheniformis: licheninase (EC 3.2.1.73), bg1 (P27051). Source: Pre-steady-state kinetics of Bacillus licheniformis 1,3-1,4-beta-glucanase: evidence for a regulatory binding site (PMID 12568655).
  forward direction; rate law Substrate inhibition; recombinant; pH 7.2, 30 °C; Ki(4-Methylumbelliferyl-3-O-beta-cellotriosyl-beta-D-glucoside) 0.0025 ± 0.0006 M, kcat 0.4 ± 0.1 s^-1, kcat/Km(4-Methylumbelliferyl-3-O-beta-cellotriosyl-beta-D-glucoside) 800 ± 50 M^-1 s^-1, concentration(4-Methylumbelliferyl-3-O-beta-cellotriosyl-beta-D-glucoside) 0 to 0.0008 M, Km(4-Methylumbelliferyl-3-O-beta-cellotriosyl-beta-D-glucoside) 0.0005 ± 0.0001 M
  forward direction; rate law Michaelis-Menten; recombinant; pH 7.2, 30 °C; kcat/Km(4-Methylumbelliferyl-3-O-beta-cellotriosyl-beta-D-glucoside) 5800 ± 300 M^-1 s^-1, concentration(4-Methylumbelliferyl-3-O-beta-cellotriosyl-beta-D-glucoside) 0 to 0.0008 M, Km(4-Methylumbelliferyl-3-O-beta-cellotriosyl-beta-D-glucoside) 0.0007 ± 0.0002 M, kcat 4 ± 0.5 s^-1

Reaction: H2O + 4-Methylumbelliferyl-3-O-beta-cellotriosyl-beta-D-glucoside <-> 4-Methylumbelliferone + 3-O-beta-Cellotriosyl-beta-D-glucoside (SABIO-RK)